O-phospho-L-seryl-[pyruvate dehydrogenase E1 alpha subunit] (cpd42501) in ModelSEED biochemistry

Formed in:
- ATP + L-seryl-[pyruvate dehydrogenase E1 alpha subunit] <=> ADP + H+ + O-phospho-L-seryl-[pyruvate dehydrogenase E1 alpha subunit] (rxn49524)
Consumed in:
- H2O + O-phospho-L-seryl-[pyruvate dehydrogenase E1 alpha subunit] <=> Phosphate + L-seryl-[pyruvate dehydrogenase E1 alpha subunit] (rxn48772)